MNXR141657: unspecific monooxygenase

Reaction: sulfur + Fenthion-oxon + NADP(+) + H2O = fenthion + H(+) + O2 + NADPH
Mass and charge balanced.
EC numbers: 1.14.14.1 (unspecific monooxygenase)

The same reaction in each source database:
- SABIO-RK 14020: H+ + NADPH + O2 + Fenthion = H2O + NADP+ + Sulfur + Fenthion-oxon
